# Protein_translocation
Type: phenotype
Organism: Homo sapiens
Identifier: SIGNOR-PH176

Curated causal relations that act on it:
LMAN1-MCFD2 cargo receptor complex (complex: MCFD2, LMAN1) up-regulates Protein_translocation (phenotype).
  Evidence (PMID 32356523; Homo sapiens): The transmembrane intracellular lectin ER-Golgi intermediate compartment protein 53 (ERGIC-53) and the soluble EF-hand multiple coagulation factor deficiency protein 2 (MCFD2) form a complex that functions as a cargo receptor, trafficking various glycoproteins between the endoplasmic reticulum (ER) and the Golgi apparatus. It has been demonstrated that the carbohydrate-recognition domain (CRD) of ERGIC-53 (ERGIC-53CRD) interacts with N-linked glycans on cargo glycoproteins, whereas MCFD2 recognizes polypeptide segments of cargo glycoproteins. Crystal structures of ERGIC-53CRD complexed with MCFD2 and mannosyl oligosaccharides have revealed protein-protein and protein-sugar binding modes.

SEC62 (Translocation protein SEC62) up-regulates Protein_translocation (phenotype) (indirect).
  Evidence (PMID 22375059): We demonstrated, with a similar knockdown approach, a precursor-specific involvement of mammalian Sec63 in the initial phase of co-translational protein transport into the ER.
  Evidence (PMID 22375059): Silencing the SEC62 gene inhibits post-translational transport of small presecretory proteins into the human ER